3-(5-methyl-2-(2-oxo-1,2-dihydroindol-3-ylidenemethyl)-1H-pyrrol-3-yl)propionic acid
Mus musculus, Comparative Toxicogenomics Database, MeSH C477639

3-(5-methyl-2-(2-oxo-1,2-dihydroindol-3-ylidenemethyl)-1H-pyrrol-3-yl)propionic acid results in decreased activity of protein:
- Flt1, Kdr (PMID 12766257)
